Reaction: Tetrangomycin <=> Rabelomycin
KEGG reaction R06656

[Equation]
Tetrangomycin <=> Rabelomycin

[Compounds]
- Tetrangomycin (C12396, C19H14O5)
- Rabelomycin (C12402, C19H14O6)

[Substrate-product pairs]
- Tetrangomycin / Rabelomycin (RC00046)

[Pathways]
- Biosynthesis of type II polyketide products (map01057)
- Biosynthesis of secondary metabolites (map01110)

[Orthologs]
- bifunctional oxygenase/reductase (lndM2, K15930)

[Comment]
- bifunctional oxygenase-reductase, lndM2
